PPP6C: pathway-derived functional interactions
Reactome functional interaction network. Organism: Homo sapiens.

- PPP6C acts on [activation, catalysis] ACD, POT1, TERF1, TERF2, TERF2IP, TINF2.
- PPP6C acts on [activation] DKC1, GAR1, NHP2, NOP10, RTEL1, TERT, WRAP53.
- PPP6C acts on [catalysis] SEC24A, SEC24B, SEC24C, SEC24D.
- PPP6C acts on and is inhibited (-) by [activation, inhibition] CDK2.
- PPP6C is functionally linked, without direction, to [same complex] ANKRD28, PPP6R1, PPP6R3.